Drug: Bifeprunox mesylate (USAN)
KEGG drug D06567

[Properties]
  Formula: C24H23N3O2. CH4SO3
  Exact mass: 481.1671
  Mol weight: 481.57

[Efficacy]
  Antipsychotic, Dopamine D2 receptor partial antagonist, Serotonin 5-HT1A receptor agonist
  Antipsychotic, Dopamine D2 receptor partial antagonist, Serotonin 5-HT1A receptor agonist

[Targets]
  HTR1A
  DRD2

[Pathways of the targets]
  Neuroactive ligand-receptor interaction (hsa04080)

[Interactions]
  Drug interaction

[Class]
  Neuropsychiatric agent
  DG01483 5-HT1A-receptor agonist
  DG01478 Dopamine antagonist
  DG01474 Dopamine D2-receptor antagonist

[Comment]
  Treatment of acute schizophrenia
  Chemical structure group:

[Cross-references]
  CAS:
  350992-13-1
  PubChem:
  ChEMBL:
  LigandBox:
